Organism: Gallus gallus (Chicken)

Sub-pathway: D-glyceraldehyde 3-phosphate and glycerone phosphate from D-glucose
Step 4 of 4: Fructose-bisphosphate aldolase A, gene ALDOA, UniProt A0A8V0X7U8, EC 4.1.2.13
  beta-D-fructose 1,6-bisphosphate <=> D-glyceraldehyde 3-phosphate + dihydroxyacetone phosphate [RHEA:14729]
  Location: Cytoplasm, myofibril, sarcomere, I band. Cytoplasm, myofibril, sarcomere, M line
  Function: Catalyzes the reversible conversion of beta-D-fructose 1,6-bisphosphate (FBP) into two triose phosphate and plays a key role in glycolysis and gluconeogenesis. In addition, also functions as a scaffolding protein (By similarity). In response to glucose deprivation, FBP dissociates from aldolase and acts as an adapter that promotes AMP-activated protein kinase (AMPK) activity: mechanistically, associates with transient receptor potential channels TrpV (TRPV1-TRPV4), promoting inhibition of the V-ATPase complex on lysosomes and AMPK activation via the AXIN1-STK11/LKB1 axis (By similarity).
  Evidence for the pathway: by similarity
Step 4 of 4: Fructose-bisphosphate aldolase B, gene ALDOB, UniProt P07341, EC 4.1.2.13
  beta-D-fructose 1,6-bisphosphate <=> D-glyceraldehyde 3-phosphate + dihydroxyacetone phosphate [RHEA:14729]
  Location: Cytoplasm, cytoskeleton, microtubule organizing center, centrosome, centriolar satellite
Step 4 of 4: Fructose-bisphosphate aldolase C, gene ALDOC, UniProt P53449, EC 4.1.2.13
  beta-D-fructose 1,6-bisphosphate <=> D-glyceraldehyde 3-phosphate + dihydroxyacetone phosphate [RHEA:14729]
  Function: Catalyzes the reversible conversion of beta-D-fructose 1,6-bisphosphate (FBP) into two triose phosphate and plays a key role in glycolysis and gluconeogenesis.

Sub-pathway: D-glyceraldehyde 3-phosphate from glycerone phosphate
Step 1 of 1: Triosephosphate isomerase, gene TPI1, UniProt P00940, EC 5.3.1.1, 4.2.3.3
  dihydroxyacetone phosphate = methylglyoxal + phosphate [RHEA:17937]
  D-glyceraldehyde 3-phosphate <=> dihydroxyacetone phosphate [RHEA:18585]
  Location: Cytoplasm
  Evidence for the pathway: by sequence model

Sub-pathway: pyruvate from D-glyceraldehyde 3-phosphate
Step 1 of 5: Glyceraldehyde-3-phosphate dehydrogenase, gene GAPDH, UniProt P00356, EC 1.2.1.12, 2.6.99.-
  D-glyceraldehyde 3-phosphate + phosphate + NAD(+) <=> (2R)-3-phospho-glyceroyl phosphate + NADH + H(+) [RHEA:10300]
  S-nitroso-L-cysteinyl-[GAPDH] + L-cysteinyl-[protein] => L-cysteinyl-[GAPDH] + S-nitroso-L-cysteinyl-[protein] [RHEA:66684]
  Location: Cytoplasm, cytosol. Cytoplasm, cytoskeleton. Nucleus
  Function: Catalyzes the conversion of D-glyceraldehyde 3-phosphate (G3P) into 3-phospho-D-glyceroyl phosphate in glycolysis and the reverse reaction in gluconeogenesis. Also shows nitrosylase activity, thereby playing a role in nuclear functions (By similarity). Participates in nuclear events including transcription, RNA transport, DNA replication and apoptosis. Nuclear functions are probably due to the nitrosylase activity that mediates cysteine S-nitrosylation of nuclear target proteins such as SIRT1, HDAC2 and PRKDC (By similarity).
Step 2 of 5: Phosphoglycerate kinase, gene PGK, UniProt P51903, EC 2.7.2.3
  (2R)-3-phosphoglycerate + ATP <=> (2R)-3-phospho-glyceroyl phosphate + ADP [RHEA:14801]
  Cofactors: Mg(2+)
  Location: Cytoplasm
  Function: Catalyzes one of the two ATP producing reactions in the glycolytic pathway via the reversible conversion of 1,3-diphosphoglycerate to 3-phosphoglycerate. In addition to its role as a glycolytic enzyme, it seems that PGK-1 acts as a polymerase alpha cofactor protein (primer recognition protein). May play a role in sperm motility.
  Evidence for the pathway: by similarity
Step 4 of 5: Alpha-enolase, gene ENO1, UniProt P51913, EC 4.2.1.11
  (2R)-2-phosphoglycerate <=> phosphoenolpyruvate + H2O [RHEA:10164]
  Cofactors: Mg(2+)
  Location: Cytoplasm
Step 4 of 5: Gamma-enolase, gene ENO2, UniProt O57391, EC 4.2.1.11
  (2R)-2-phosphoglycerate <=> phosphoenolpyruvate + H2O [RHEA:10164]
  Cofactors: Mg(2+)
  Location: Cytoplasm
  Function: Enolase that catalyzes the conversion of 2-phosphoglycerate to phosphoenolpyruvate in glycolysis and the reverse reaction in gluconeogenesis.
Step 4 of 5: Beta-enolase, gene ENO3, UniProt P07322, EC 4.2.1.11
  (2R)-2-phosphoglycerate <=> phosphoenolpyruvate + H2O [RHEA:10164]
  Cofactors: Mg(2+)
  Location: Cytoplasm
  Function: Enolase that catalyzes the conversion of 2-phosphoglycerate to phosphoenolpyruvate in glycolysis and the reverse reaction in gluconeogenesis.
  Evidence for the pathway: by similarity
Step 5 of 5: Pyruvate kinase PKM, gene PKM, UniProt P00548, EC 2.7.1.40
  pyruvate + ATP = phosphoenolpyruvate + ADP + H(+) [RHEA:18157]
  Cofactors: Mg(2+), K(+)
  Regulation: Allosterically activated by fructose 1,6-bisphosphate.
  Function: Glycolytic enzyme that catalyzes the transfer of a phosphoryl group from phosphoenolpyruvate (PEP) to ADP, generating ATP.

Pathway: glycolysis (carbohydrate degradation) in Gallus gallus (Chicken).
